Curated chemical-gene interactions, Comparative Toxicogenomics Database (part 13 of 14)
Organism: Homo sapiens

- [Gasoline results in increased abundance of [Particulate Matter co-treated with the compound]] which results in increased expression of TACSTD2 mRNA (PMID 29432896)
- [Gasoline results in increased abundance of [Particulate Matter co-treated with the compound]] which results in decreased expression of TAF15 mRNA (PMID 29432896)
- [[Gasoline co-treated with 1-Butanol] results in increased abundance of [Particulate Matter co-treated with the compound]] which results in increased expression of TAGLN mRNA (PMID 29432896)
- [[Gasoline co-treated with Ethanol] results in increased abundance of [Particulate Matter co-treated with the compound]] which results in increased expression of TAGLN mRNA (PMID 29432896)
- [[Gasoline co-treated with isobutyl alcohol] results in increased abundance of [Particulate Matter co-treated with the compound]] which results in increased expression of TAGLN mRNA (PMID 29432896)
- [Gasoline results in increased abundance of [Particulate Matter co-treated with the compound]] which results in increased expression of TAGLN mRNA (PMID 29432896)
- [[Gasoline co-treated with 1-Butanol] results in increased abundance of [Particulate Matter co-treated with the compound]] which results in increased expression of TAGLN2 mRNA (PMID 29432896)
- [[Gasoline co-treated with isobutyl alcohol] results in increased abundance of [Particulate Matter co-treated with the compound]] which results in decreased expression of TAMM41 mRNA (PMID 29432896)
- [Gasoline results in increased abundance of [Particulate Matter co-treated with the compound]] which results in increased expression of TANC2 mRNA (PMID 29432896)
- [[Gasoline co-treated with 1-Butanol] results in increased abundance of [Particulate Matter co-treated with the compound]] which results in increased expression of TAPBP mRNA (PMID 29432896)
- [Gasoline results in increased abundance of [Particulate Matter co-treated with the compound]] which results in increased expression of TAPBP mRNA (PMID 29432896)
- [Gasoline results in increased abundance of [Particulate Matter co-treated with the compound]] which results in increased expression of TBC1D2 mRNA (PMID 29432896)
- [[Gasoline co-treated with 1-Butanol] results in increased abundance of [Particulate Matter co-treated with the compound]] which results in decreased expression of TBC1D31 mRNA (PMID 29432896)
- [[Gasoline co-treated with Ethanol] results in increased abundance of [Particulate Matter co-treated with the compound]] which results in decreased expression of TBC1D31 mRNA (PMID 29432896)
- [[Gasoline co-treated with isobutyl alcohol] results in increased abundance of [Particulate Matter co-treated with the compound]] which results in decreased expression of TBC1D31 mRNA (PMID 29432896)
- [Gasoline results in increased abundance of [Particulate Matter co-treated with the compound]] which results in decreased expression of TBC1D31 mRNA (PMID 29432896)
- [[Gasoline co-treated with 1-Butanol] results in increased abundance of [Particulate Matter co-treated with the compound]] which results in decreased expression of TBC1D32 mRNA (PMID 29432896)
- [[Gasoline co-treated with isobutyl alcohol] results in increased abundance of [Particulate Matter co-treated with the compound]] which results in decreased expression of TBC1D32 mRNA (PMID 29432896)
- [Gasoline results in increased abundance of [Particulate Matter co-treated with the compound]] which results in decreased expression of TBC1D32 mRNA (PMID 29432896)
- [Gasoline results in increased abundance of [Particulate Matter co-treated with the compound]] which results in increased expression of TCAF1 mRNA (PMID 29432896)
- [Gasoline results in increased abundance of [Particulate Matter co-treated with the compound]] which results in decreased expression of TCAF2 mRNA (PMID 29432896)
- [[Gasoline co-treated with isobutyl alcohol] results in increased abundance of [Particulate Matter co-treated with the compound]] which results in decreased expression of TCEA2 mRNA (PMID 29432896)
- [[Gasoline co-treated with isobutyl alcohol] results in increased abundance of [Particulate Matter co-treated with the compound]] which results in decreased expression of TCEAL3 mRNA (PMID 29432896)
- [[Gasoline co-treated with isobutyl alcohol] results in increased abundance of [Particulate Matter co-treated with the compound]] which results in decreased expression of TCEAL9 mRNA (PMID 29432896)
- [[Gasoline co-treated with isobutyl alcohol] results in increased abundance of [Particulate Matter co-treated with the compound]] which results in increased expression of TCERG1 mRNA (PMID 29432896)
- [[Gasoline co-treated with Ethanol] results in increased abundance of [Particulate Matter co-treated with the compound]] which results in increased expression of TCIRG1 mRNA (PMID 29432896)
- [Gasoline results in increased abundance of [Particulate Matter co-treated with the compound]] which results in increased expression of TDP1 mRNA (PMID 29432896)
- [[Gasoline co-treated with Ethanol] results in increased abundance of [Particulate Matter co-treated with the compound]] which results in decreased expression of TEAD2 mRNA (PMID 29432896)
- [[Gasoline co-treated with 1-Butanol] results in increased abundance of [Particulate Matter co-treated with the compound]] which results in increased expression of TERC mRNA (PMID 29432896)
- [[Gasoline co-treated with 1-Butanol] results in increased abundance of [Particulate Matter co-treated with the compound]] which results in increased expression of TFAP2A mRNA (PMID 29432896)
- [[Gasoline co-treated with 1-Butanol] results in increased abundance of [Particulate Matter co-treated with the compound]] which results in decreased expression of TFB1M mRNA (PMID 29432896)
- [[Gasoline co-treated with Ethanol] results in increased abundance of [Particulate Matter co-treated with the compound]] which results in decreased expression of TFB1M mRNA (PMID 29432896)
- [[Gasoline co-treated with isobutyl alcohol] results in increased abundance of [Particulate Matter co-treated with the compound]] which results in decreased expression of TFB1M mRNA (PMID 29432896)
- [[Gasoline co-treated with 1-Butanol] results in increased abundance of [Particulate Matter co-treated with the compound]] which results in decreased expression of TFPI mRNA (PMID 29432896)
- [[Gasoline co-treated with Ethanol] results in increased abundance of [Particulate Matter co-treated with the compound]] which results in decreased expression of TFPI mRNA (PMID 29432896)
- [[Gasoline co-treated with isobutyl alcohol] results in increased abundance of [Particulate Matter co-treated with the compound]] which results in decreased expression of TFPI mRNA (PMID 29432896)
- [Gasoline results in increased abundance of [Particulate Matter co-treated with the compound]] which results in decreased expression of TFPI mRNA (PMID 29432896)
- [[Gasoline co-treated with 1-Butanol] results in increased abundance of [Particulate Matter co-treated with the compound]] which results in increased expression of TGFA mRNA (PMID 29432896)
- [[Gasoline co-treated with Ethanol] results in increased abundance of [Particulate Matter co-treated with the compound]] which results in increased expression of TGFA mRNA (PMID 29432896)
- [[Gasoline co-treated with isobutyl alcohol] results in increased abundance of [Particulate Matter co-treated with the compound]] which results in increased expression of TGFA mRNA (PMID 29432896)
- [Gasoline results in increased abundance of [Particulate Matter co-treated with the compound]] which results in increased expression of TGFA mRNA (PMID 29432896)
- [the compound results in increased abundance of 1-hydroxypyrene] which results in decreased expression of TGFB1 mRNA (PMID 30951957)
- [[Gasoline co-treated with 1-Butanol] results in increased abundance of [Particulate Matter co-treated with the compound]] which results in decreased expression of TGFBR2 mRNA (PMID 29432896)
- [[Gasoline co-treated with Ethanol] results in increased abundance of [Particulate Matter co-treated with the compound]] which results in decreased expression of TGFBR2 mRNA (PMID 29432896)
- [[Gasoline co-treated with isobutyl alcohol] results in increased abundance of [Particulate Matter co-treated with the compound]] which results in decreased expression of TGFBR2 mRNA (PMID 29432896)
- [Gasoline results in increased abundance of [Particulate Matter co-treated with the compound]] which results in decreased expression of TGFBR2 mRNA (PMID 29432896)
- [[Gasoline co-treated with 1-Butanol] results in increased abundance of [Particulate Matter co-treated with the compound]] which results in decreased expression of TGFBR3 mRNA (PMID 29432896)
- [[Gasoline co-treated with Ethanol] results in increased abundance of [Particulate Matter co-treated with the compound]] which results in decreased expression of TGFBR3 mRNA (PMID 29432896)
- [Gasoline results in increased abundance of [Particulate Matter co-treated with the compound]] which results in decreased expression of TGFBR3 mRNA (PMID 29432896)
- [[Gasoline co-treated with 1-Butanol] results in increased abundance of [Particulate Matter co-treated with the compound]] which results in decreased expression of TGM2 mRNA (PMID 29432896)
- [[Gasoline co-treated with Ethanol] results in increased abundance of [Particulate Matter co-treated with the compound]] which results in decreased expression of TGM2 mRNA (PMID 29432896)
- [[Gasoline co-treated with isobutyl alcohol] results in increased abundance of [Particulate Matter co-treated with the compound]] which results in decreased expression of TGM2 mRNA (PMID 29432896)
- [Gasoline results in increased abundance of [Particulate Matter co-treated with the compound]] which results in decreased expression of TGM2 mRNA (PMID 29432896)
- [[Gasoline co-treated with Ethanol] results in increased abundance of [Particulate Matter co-treated with the compound]] which results in decreased expression of THAP11 mRNA (PMID 29432896)
- [[Gasoline co-treated with Ethanol] results in increased abundance of [Particulate Matter co-treated with the compound]] which results in decreased expression of THAP12 mRNA (PMID 29432896)
- [[Gasoline co-treated with 1-Butanol] results in increased abundance of [Particulate Matter co-treated with the compound]] which results in increased expression of THBD mRNA (PMID 29432896)
- [[Gasoline co-treated with isobutyl alcohol] results in increased abundance of [Particulate Matter co-treated with the compound]] which results in increased expression of THBD mRNA (PMID 29432896)
- [Gasoline results in increased abundance of [Particulate Matter co-treated with the compound]] which results in increased expression of THBD mRNA (PMID 29432896)
- [[Gasoline co-treated with Ethanol] results in increased abundance of [Particulate Matter co-treated with the compound]] which results in decreased expression of THOC7 mRNA (PMID 29432896)
- [[Gasoline co-treated with Ethanol] results in increased abundance of [Particulate Matter co-treated with the compound]] which results in increased expression of THOP1 mRNA (PMID 29432896)
- [[Gasoline co-treated with Ethanol] results in increased abundance of [Particulate Matter co-treated with the compound]] which results in decreased expression of TIA1 mRNA (PMID 29432896)
- [[Gasoline co-treated with 1-Butanol] results in increased abundance of [Particulate Matter co-treated with the compound]] which results in decreased expression of TIMM22 mRNA (PMID 29432896)
- [[Gasoline co-treated with isobutyl alcohol] results in increased abundance of [Particulate Matter co-treated with the compound]] which results in decreased expression of TIMM22 mRNA (PMID 29432896)
- [[Gasoline co-treated with isobutyl alcohol] results in increased abundance of [Particulate Matter co-treated with the compound]] which results in decreased expression of TIMM23 mRNA (PMID 29432896)
- [[Gasoline co-treated with 1-Butanol] results in increased abundance of [Particulate Matter co-treated with the compound]] which results in increased expression of TIMM44 mRNA (PMID 29432896)
- [[Gasoline co-treated with Ethanol] results in increased abundance of [Particulate Matter co-treated with the compound]] which results in increased expression of TIMM44 mRNA (PMID 29432896)
- [Gasoline results in increased abundance of [Particulate Matter co-treated with the compound]] which results in increased expression of TIMM44 mRNA (PMID 29432896)
- [[Gasoline co-treated with 1-Butanol] results in increased abundance of [Particulate Matter co-treated with the compound]] which results in increased expression of TINAGL1 mRNA (PMID 29432896)
- [[Gasoline co-treated with isobutyl alcohol] results in increased abundance of [Particulate Matter co-treated with the compound]] which results in decreased expression of TINF2 mRNA (PMID 29432896)
- [[Gasoline co-treated with 1-Butanol] results in increased abundance of [Particulate Matter co-treated with the compound]] which results in increased expression of TIPARP mRNA (PMID 29432896)
- [[Gasoline co-treated with Ethanol] results in increased abundance of [Particulate Matter co-treated with the compound]] which results in increased expression of TIPARP mRNA (PMID 29432896)
- [[Gasoline co-treated with isobutyl alcohol] results in increased abundance of [Particulate Matter co-treated with the compound]] which results in increased expression of TIPARP mRNA (PMID 29432896)
- [Gasoline results in increased abundance of [Particulate Matter co-treated with the compound]] which results in increased expression of TIPARP mRNA (PMID 29432896)
- [[Gasoline co-treated with 1-Butanol] results in increased abundance of [Particulate Matter co-treated with the compound]] which results in increased expression of TKT mRNA (PMID 29432896)
- [[Gasoline co-treated with 1-Butanol] results in increased abundance of [Particulate Matter co-treated with the compound]] which results in increased expression of TMC6 mRNA (PMID 29432896)
- [[Gasoline co-treated with 1-Butanol] results in increased abundance of [Particulate Matter co-treated with the compound]] which results in decreased expression of TMEM106A mRNA (PMID 29432896)
- [Gasoline results in increased abundance of [Particulate Matter co-treated with the compound]] which results in decreased expression of TMEM106A mRNA (PMID 29432896)
- [Gasoline results in increased abundance of [Particulate Matter co-treated with the compound]] which results in increased expression of TMEM106C mRNA (PMID 29432896)
- [[Gasoline co-treated with 1-Butanol] results in increased abundance of [Particulate Matter co-treated with the compound]] which results in decreased expression of TMEM126B mRNA (PMID 29432896)
- [[Gasoline co-treated with Ethanol] results in increased abundance of [Particulate Matter co-treated with the compound]] which results in decreased expression of TMEM126B mRNA (PMID 29432896)
- [[Gasoline co-treated with 1-Butanol] results in increased abundance of [Particulate Matter co-treated with the compound]] which results in increased expression of TMEM134 mRNA (PMID 29432896)
- [[Gasoline co-treated with Ethanol] results in increased abundance of [Particulate Matter co-treated with the compound]] which results in decreased expression of TMEM158 mRNA (PMID 29432896)
- [Gasoline results in increased abundance of [Particulate Matter co-treated with the compound]] which results in increased expression of TMEM17 mRNA (PMID 29432896)
- [[Gasoline co-treated with 1-Butanol] results in increased abundance of [Particulate Matter co-treated with the compound]] which results in decreased expression of TMEM191A mRNA (PMID 29432896)
- [[Gasoline co-treated with 1-Butanol] results in increased abundance of [Particulate Matter co-treated with the compound]] which results in decreased expression of TMEM205 mRNA (PMID 29432896)
- [[Gasoline co-treated with 1-Butanol] results in increased abundance of [Particulate Matter co-treated with the compound]] which results in decreased expression of TMEM256 mRNA (PMID 29432896)
- [[Gasoline co-treated with 1-Butanol] results in increased abundance of [Particulate Matter co-treated with the compound]] which results in increased expression of TMEM259 mRNA (PMID 29432896)
- [[Gasoline co-treated with Ethanol] results in increased abundance of [Particulate Matter co-treated with the compound]] which results in increased expression of TMEM259 mRNA (PMID 29432896)
- [Gasoline results in increased abundance of [Particulate Matter co-treated with the compound]] which results in increased expression of TMEM259 mRNA (PMID 29432896)
- [[Gasoline co-treated with isobutyl alcohol] results in increased abundance of [Particulate Matter co-treated with the compound]] which results in decreased expression of TMEM44 mRNA (PMID 29432896)
- [Gasoline results in increased abundance of [Particulate Matter co-treated with the compound]] which results in decreased expression of TMEM44 mRNA (PMID 29432896)
- [[Gasoline co-treated with 1-Butanol] results in increased abundance of [Particulate Matter co-treated with the compound]] which results in decreased expression of TMEM50B mRNA (PMID 29432896)
- [[Gasoline co-treated with isobutyl alcohol] results in increased abundance of [Particulate Matter co-treated with the compound]] which results in decreased expression of TMEM50B mRNA (PMID 29432896)
- [[Gasoline co-treated with 1-Butanol] results in increased abundance of [Particulate Matter co-treated with the compound]] which results in increased expression of TMEM54 mRNA (PMID 29432896)
- [[Gasoline co-treated with isobutyl alcohol] results in increased abundance of [Particulate Matter co-treated with the compound]] which results in increased expression of TMEM54 mRNA (PMID 29432896)
- [[Gasoline co-treated with Ethanol] results in increased abundance of [Particulate Matter co-treated with the compound]] which results in increased expression of TMEM79 mRNA (PMID 29432896)
- [Gasoline results in increased abundance of [Particulate Matter co-treated with the compound]] which results in increased expression of TMEM79 mRNA (PMID 29432896)
- [[Gasoline co-treated with isobutyl alcohol] results in increased abundance of [Particulate Matter co-treated with the compound]] which results in decreased expression of TMUB2 mRNA (PMID 29432896)
- [[Gasoline co-treated with 1-Butanol] results in increased abundance of [Particulate Matter co-treated with the compound]] which results in increased expression of TNC mRNA (PMID 29432896)
- [[Gasoline co-treated with isobutyl alcohol] results in increased abundance of [Particulate Matter co-treated with the compound]] which results in increased expression of TNC mRNA (PMID 29432896)
- [Gasoline results in increased abundance of [Particulate Matter co-treated with the compound]] which results in increased expression of TNC mRNA (PMID 29432896)
- [Gasoline results in increased abundance of [Particulate Matter co-treated with the compound]] which results in increased expression of TNFAIP1 mRNA (PMID 29432896)
- [[Gasoline co-treated with 1-Butanol] results in increased abundance of [Particulate Matter co-treated with the compound]] which results in increased expression of TNFAIP3 mRNA (PMID 29432896)
- [[Gasoline co-treated with Ethanol] results in increased abundance of [Particulate Matter co-treated with the compound]] which results in increased expression of TNFAIP3 mRNA (PMID 29432896)
- [[Gasoline co-treated with isobutyl alcohol] results in increased abundance of [Particulate Matter co-treated with the compound]] which results in increased expression of TNFAIP3 mRNA (PMID 29432896)
- [Gasoline results in increased abundance of [Particulate Matter co-treated with the compound]] which results in increased expression of TNFAIP3 mRNA (PMID 29432896)
- [[Gasoline co-treated with 1-Butanol] results in increased abundance of [Particulate Matter co-treated with the compound]] which results in decreased expression of TNFAIP8L3 mRNA (PMID 29432896)
- [[Gasoline co-treated with Ethanol] results in increased abundance of [Particulate Matter co-treated with the compound]] which results in decreased expression of TNFAIP8L3 mRNA (PMID 29432896)
- [[Gasoline co-treated with isobutyl alcohol] results in increased abundance of [Particulate Matter co-treated with the compound]] which results in decreased expression of TNFAIP8L3 mRNA (PMID 29432896)
- [Gasoline results in increased abundance of [Particulate Matter co-treated with the compound]] which results in decreased expression of TNFAIP8L3 mRNA (PMID 29432896)
- [[Gasoline co-treated with Ethanol] results in increased abundance of [Particulate Matter co-treated with the compound]] which results in increased expression of TNFRSF1A mRNA (PMID 29432896)
- [[Gasoline co-treated with 1-Butanol] results in increased abundance of [Particulate Matter co-treated with the compound]] which results in increased expression of TNFRSF6B mRNA (PMID 29432896)
- [[Gasoline co-treated with Ethanol] results in increased abundance of [Particulate Matter co-treated with the compound]] which results in increased expression of TNFRSF6B mRNA (PMID 29432896)
- [Gasoline results in increased abundance of [Particulate Matter co-treated with the compound]] which results in increased expression of TNFRSF6B mRNA (PMID 29432896)
- [[Gasoline co-treated with Ethanol] results in increased abundance of [Particulate Matter co-treated with the compound]] which results in increased expression of TNNI2 mRNA (PMID 29432896)
- [[Gasoline co-treated with 1-Butanol] results in increased abundance of [Particulate Matter co-treated with the compound]] which results in decreased expression of TNS3 mRNA (PMID 29432896)
- [[Gasoline co-treated with Ethanol] results in increased abundance of [Particulate Matter co-treated with the compound]] which results in decreased expression of TOMM6 mRNA (PMID 29432896)
- [[Gasoline co-treated with isobutyl alcohol] results in increased abundance of [Particulate Matter co-treated with the compound]] which results in decreased expression of TOMM6 mRNA (PMID 29432896)
- [Gasoline results in increased abundance of [Particulate Matter co-treated with the compound]] which results in decreased expression of TOMM6 mRNA (PMID 29432896)
- [[Gasoline co-treated with Ethanol] results in increased abundance of [Particulate Matter co-treated with the compound]] which results in decreased expression of TOMM7 mRNA (PMID 29432896)
- [[Gasoline co-treated with isobutyl alcohol] results in increased abundance of [Particulate Matter co-treated with the compound]] which results in decreased expression of TOMM7 mRNA (PMID 29432896)
- [[Gasoline co-treated with 1-Butanol] results in increased abundance of [Particulate Matter co-treated with the compound]] which results in increased expression of TOR1A mRNA (PMID 29432896)
- [[Gasoline co-treated with Ethanol] results in increased abundance of [Particulate Matter co-treated with the compound]] which results in decreased expression of TOX2 mRNA (PMID 29432896)
- [[Gasoline co-treated with 1-Butanol] results in increased abundance of [Particulate Matter co-treated with the compound]] which results in increased expression of TP63 mRNA (PMID 29432896)
- [[Gasoline co-treated with Ethanol] results in increased abundance of [Particulate Matter co-treated with the compound]] which results in increased expression of TP63 mRNA (PMID 29432896)
- [[Gasoline co-treated with isobutyl alcohol] results in increased abundance of [Particulate Matter co-treated with the compound]] which results in increased expression of TP63 mRNA (PMID 29432896)
- [Gasoline results in increased abundance of [Particulate Matter co-treated with the compound]] which results in increased expression of TP63 mRNA (PMID 29432896)
- [[Gasoline co-treated with 1-Butanol] results in increased abundance of [Particulate Matter co-treated with the compound]] which results in increased expression of TPD52L1 mRNA (PMID 29432896)
- [[Gasoline co-treated with Ethanol] results in increased abundance of [Particulate Matter co-treated with the compound]] which results in increased expression of TPD52L1 mRNA (PMID 29432896)
- [[Gasoline co-treated with isobutyl alcohol] results in increased abundance of [Particulate Matter co-treated with the compound]] which results in increased expression of TPD52L1 mRNA (PMID 29432896)
- [Gasoline results in increased abundance of [Particulate Matter co-treated with the compound]] which results in increased expression of TPD52L1 mRNA (PMID 29432896)
- [[Gasoline co-treated with isobutyl alcohol] results in increased abundance of [Particulate Matter co-treated with the compound]] which affects the expression of TPD52L2 mRNA (PMID 29432896)
- [Gasoline results in increased abundance of [Particulate Matter co-treated with the compound]] which results in decreased expression of TPM3 mRNA (PMID 29432896)
- [[Gasoline co-treated with isobutyl alcohol] results in increased abundance of [Particulate Matter co-treated with the compound]] which results in increased expression of TPM3P8 mRNA (PMID 29432896)
- [[Gasoline co-treated with 1-Butanol] results in increased abundance of [Particulate Matter co-treated with the compound]] which results in increased expression of TPM4 mRNA (PMID 29432896)
- [Gasoline results in increased abundance of [Particulate Matter co-treated with the compound]] which results in decreased expression of TPRKB mRNA (PMID 29432896)
- [[Gasoline co-treated with 1-Butanol] results in increased abundance of [Particulate Matter co-treated with the compound]] which results in increased expression of TRAK1 mRNA (PMID 29432896)
- [[Gasoline co-treated with Ethanol] results in increased abundance of [Particulate Matter co-treated with the compound]] which results in decreased expression of TRAM1 mRNA (PMID 29432896)
- [[Gasoline co-treated with 1-Butanol] results in increased abundance of [Particulate Matter co-treated with the compound]] which results in decreased expression of TRAPPC3 mRNA (PMID 29432896)
- [[Gasoline co-treated with 1-Butanol] results in increased abundance of [Particulate Matter co-treated with the compound]] which results in decreased expression of TRGV5 mRNA (PMID 29432896)
- [Gasoline results in increased abundance of [Particulate Matter co-treated with the compound]] which results in decreased expression of TRGV5 mRNA (PMID 29432896)
- [[Gasoline co-treated with 1-Butanol] results in increased abundance of [Particulate Matter co-treated with the compound]] which results in increased expression of TRIB1 mRNA (PMID 29432896)
- [[Gasoline co-treated with isobutyl alcohol] results in increased abundance of [Particulate Matter co-treated with the compound]] which results in decreased expression of TRIM33 mRNA (PMID 29432896)
- [[Gasoline co-treated with 1-Butanol] results in increased abundance of [Particulate Matter co-treated with the compound]] which results in increased expression of TRIM47 mRNA (PMID 29432896)
- [[Gasoline co-treated with isobutyl alcohol] results in increased abundance of [Particulate Matter co-treated with the compound]] which results in increased expression of TRIM47 mRNA (PMID 29432896)
- [[Gasoline co-treated with 1-Butanol] results in increased abundance of [Particulate Matter co-treated with the compound]] which results in increased expression of TRIOBP mRNA (PMID 29432896)
- [Gasoline results in increased abundance of [Particulate Matter co-treated with the compound]] which results in increased expression of TRIR mRNA (PMID 29432896)
- [[Gasoline co-treated with 1-Butanol] results in increased abundance of [Particulate Matter co-treated with the compound]] which results in increased expression of TRMT1 mRNA (PMID 29432896)
- [Gasoline results in increased abundance of [Particulate Matter co-treated with the compound]] which results in increased expression of TRMT5 mRNA (PMID 29432896)
- [[Gasoline co-treated with Ethanol] results in increased abundance of [Particulate Matter co-treated with the compound]] which results in decreased expression of TROAP mRNA (PMID 29432896)
- [[Gasoline co-treated with 1-Butanol] results in increased abundance of [Particulate Matter co-treated with the compound]] which results in decreased expression of TRPT1 mRNA (PMID 29432896)
- [Gasoline results in increased abundance of [Particulate Matter co-treated with the compound]] which results in increased expression of TSC22D3 mRNA (PMID 29432896)
- [[Gasoline co-treated with isobutyl alcohol] results in increased abundance of [Particulate Matter co-treated with the compound]] which results in increased expression of TSEN15 mRNA (PMID 29432896)

Compound: Polycyclic Aromatic Hydrocarbons (MeSH D011084)
